PHF8: innate immunity interactions
Curated in InnateDB. Organism: Homo sapiens.

- PHF8 physically associates with RPS3 promoter (physical association; RPS3 DNA). chromatin immunoprecipitation array, epithelial cell, cervical cancer cell line, PMID 24852203